Pathway figure: Top genes from SNP comparative analysis
Paper: Pharmacogenomic characterization of gemcitabine response – a framework for data integration to enable personalized medicine. Michael Harris, et al. Pharmacogenet Genomics. 2014 Feb;24(2):81-93. PMC3888473, Fig. 3
Possible Homo sapiens genes, matched automatically to the figure's text: NFE2, MYC, IL1B, SLCO1B1, ABCC4, ABCG2, ABCC1, ABCC6, CYP2D6, ABCC5, BCL2L1, TNF, CYP3A4, CYP2B6, CYP1A1, CYP2A6, CYP2E1, NFE2L2, PPARD, CYP4A11, MUC1, FOXO1, ABCG1, ABCC2, IL6, NOS2, CYP7A1, XDH, ABCB1, FASLG, PTGS2, CYP2J2, ARNT, MMP9, VCAM1, HGF, BNIP3, CYP19A1, BCL2, PCNA, VEGFA, BAX

Caption: Pathway analysis of top genes from SNP comparative analysis. (a) Network created using genes common to the NCI-60 and GWAS: gemcitabine+placebo data sets; (b) Network using the significant genes in the NCI-60 data set; (c) Network using the significant genes in the GWAS: gemcitabine+placebo data set. The significant genes have been indicated using the blue highlight. GWAS, genome-wide association studies; SNP, single-nucleotide polymorphism.
